FUT2 (Homo sapiens): relations recorded in HumanCyc
Pathway Commons derived these pairs by rule from the database's reactions. Any PMIDs belong to those reactions, and may not test the pair.

FUT2 catalyses a step that follows the step catalysed by FPGT [PMID 804484, 6588382, 7876235, 18685093, 35508452].